CEP97 (centrosomal protein 97kDa)
Signalling relations curated in SPIKE. Organism: Homo sapiens.

Upstream: ATM regulates (effect not stated) CEP97 by phosphorylation [Matsuoka 2007, PMID 17525332]
Interacts with: CCP110 (IP) [PMID 17719545]